Curated chemical-gene interactions, Comparative Toxicogenomics Database
Organism: Caenorhabditis elegans

The compound analog results in increased expression of mRNA:
- cyp-35A2, egl-9, fmo-2, hif-1 (PMID 23583631)

The compound analog results in increased expression of protein:
- hif-1 (PMID 23583631)

Interactions in context:
- Acetylcysteine inhibits the reaction [EGL-9 gene mutant form results in increased susceptibility to the compound analog] (PMID 23583631)
- EGL-9 gene mutant form inhibits the reaction [the compound analog results in increased expression of HIF-1 protein] (PMID 23583631)
- EGL-9 gene mutant form results in increased susceptibility to the compound analog (PMID 23583631)
- Acetylcysteine inhibits the reaction [FMO-2 gene mutant form results in increased susceptibility to the compound analog] (PMID 23583631)
- FMO-2 gene mutant form results in increased susceptibility to the compound analog (PMID 23583631)
- HIF-1 gene mutant form inhibits the reaction [the compound analog results in increased expression of FMO-2 mRNA] (PMID 23583631)
- PMK-1 gene mutant form inhibits the reaction [the compound analog results in increased expression of FMO-2 mRNA] (PMID 23583631)
- Acetylcysteine inhibits the reaction [HIF-1 gene mutant form results in increased susceptibility to the compound analog] (PMID 23583631)
- Acetylcysteine inhibits the reaction [the compound analog results in increased expression of HIF-1 mRNA] (PMID 23583631)
- HIF-1 gene mutant form results in increased susceptibility to the compound analog (PMID 23583631)
- VHL-1 gene mutant form promotes the reaction [the compound analog results in increased expression of HIF-1 protein] (PMID 23583631)
- VHL-1 gene mutant form results in decreased susceptibility to the compound analog (PMID 23583631)

Compound: Silver (MeSH D012834)
